Pathway: protein lipoylation via endogenous pathway
Organism: Leptothrix cholodnii (strain ATCC 51168 / LMG 8142 / SP-6) (Leptothrix discophora (strain SP-6))

Class: Protein modification

Sub-pathway: protein N(6)-(lipoyl)lysine from octanoyl-[acyl-carrier-protein]
Step 2 of 2: Lipoyl synthase, gene lipA (Lcho_0401), UniProt B1XX30, EC 2.8.1.8
  [[Fe-S] cluster scaffold protein carrying a second [4Fe-4S](2+) cluster] + N(6)-octanoyl-L-lysyl-[protein] + 2 oxidized [2Fe-2S]-[ferredoxin] + 2 S-adenosyl-L-methionine + 4 H(+) = [[Fe-S] cluster scaffold protein] + N(6)-[(R)-dihydrolipoyl]-L-lysyl-[protein] + 4 Fe(3+) + 2 hydrogen sulfide + 2 5'-deoxyadenosine + 2 L-methionine + 2 reduced [2Fe-2S]-[ferredoxin] [RHEA:16585]
  Cofactors: [4Fe-4S] cluster
  Location: Cytoplasm
  Evidence for the pathway: by sequence model
